Organism: Salmonella arizonae (strain ATCC BAA-731 / CDC346-86 / RSK2980)

Sub-pathway: L-serine from 3-phospho-D-glycerate
Step 2 of 3: Phosphoserine aminotransferase, gene serC (SARI_01986), UniProt A9MHX6, EC 2.6.1.52
  O-phospho-L-serine + 2-oxoglutarate = 3-phosphooxypyruvate + L-glutamate [RHEA:14329]
  4-(phosphooxy)-L-threonine + 2-oxoglutarate = (R)-3-hydroxy-2-oxo-4-phosphooxybutanoate + L-glutamate [RHEA:16573]
  Cofactors: pyridoxal 5'-phosphate
  Location: Cytoplasm
  Function: Catalyzes the reversible conversion of 3-phosphohydroxypyruvate to phosphoserine and of 3-hydroxy-2-oxo-4-phosphonooxybutanoate to phosphohydroxythreonine.
  Evidence for the pathway: by sequence model

Pathway: L-serine biosynthesis (amino-acid biosynthesis) in Salmonella arizonae (strain ATCC BAA-731 / CDC346-86 / RSK2980).
